Organism: Escherichia coli O9:H4 (strain HS)

Sub-pathway: 2-dehydro-3-deoxy-D-gluconate from pectin
Step 4 of 5: 4-deoxy-L-threo-5-hexosulose-uronate ketol-isomerase, gene kduI (EcHS_A2990), UniProt A8A3X7, EC 5.3.1.17
  5-dehydro-4-deoxy-D-glucuronate = 3-deoxy-D-glycero-2,5-hexodiulosonate [RHEA:23896]
  Cofactors: Zn(2+)
  Function: Catalyzes the isomerization of 5-dehydro-4-deoxy-D-glucuronate to 3-deoxy-D-glycero-2,5-hexodiulosonate.
  Evidence for the pathway: by sequence model

Pathway: pectin degradation (glycan metabolism) in Escherichia coli O9:H4 (strain HS).
